Enterotoxins
Rattus norvegicus, Comparative Toxicogenomics Database, MeSH D004768

Enterotoxins affects the localization of protein:
- Cftr (PMID 15872007)

Enterotoxins results in increased activity of protein:
- Cftr (PMID 15872007)

Interactions in context:
- 3-((3-trifluoromethyl)phenyl)-5-((3-carboxyphenyl)methylene)-2-thioxo-4-thiazolidinone inhibits the reaction [Enterotoxins results in increased activity of CFTR protein] (PMID 14762788)
